CD3e
Class: protein
Family: CD molecules
Genes: human CD3E; mouse Cd3e; rat Cd3e

Ligands:
Approved drug: blinatumomab (antibody, binding, selective; pKd 7.0; human; PMID 12209608)
Approved drug: catumaxomab (antibody, binding; human; PMID 20190561)
Approved drug: epcoritamab (antibody, binding; human; PMID 31981978)
Approved drug: linvoseltamab (antibody, binding; pEC50 6.9; human; PMID 33651100)
Approved drug: mosunetuzumab (antibody, agonist; human; PMID 25972002)
Approved drug: muromonab-CD3 (antibody, binding, selective; human; PMID 3105134)
Approved drug: tarlatamab (antibody, binding; pKd 8.4; human; PMID 33203642)
Approved drug: teplizumab (antibody, binding; human; PMID 15589476, 10716879)
PF-07062119 (antibody, binding; pKd 7.6; monkey; PMID 31996389)
PF-07062119 (antibody, binding, selective; pKd 7.6; human; PMID 31996389)
ZWB67 (antibody, binding; pKd 8.0; human; PMID 36198215)
cizutamig (antibody, binding; human; PMID 40465538)
gamgertamig (antibody, binding; pKd 7.4; monkey)
gamgertamig (antibody, binding; pKd 7.5; human)
otelixizumab (antibody, binding, selective; human; PMID 8436176)
tepoditamab (antibody, binding, selective; pKd 6.8; human)
xaluritamig (antibody, binding; pKd 8.6; human; PMID 37861452)
AX-024 (binding; pIC50 9.0; human; PMID 28003549)